Gene cluster studied by experiment.
Organism: Bacteroides intestinalis
Genome: ABJL02000008.1, 2468545-2529030
Loci: BACINT_04193-BACINT_04223
Evidence: qRT-PCR, enzyme activity assay
PMID: 27681607

Genes in order:

BACINT_04193, 1-4095 (-): transcription factor, HTH_AraC,HTH_AraC,DBD-SUPERFAMILY + 0036286,DBD-SUPERFAMILY + 0035607
BACINT_04194, 4858-7998 (+): transporter, TC 1.B.14.6.1
BACINT_04195, 8018-9757 (+): SusD family protein
BACINT_04196, 9806-11173 (+): hypothetical protein
BACINT_04197, 11220-13568 (+): CAZyme, GH10
BACINT_04198, 13623-13745 (-): hypothetical protein
BACINT_04199, 13788-15536 (+): CAZyme, GH35
BACINT_04200, 15574-17244 (+): CAZyme, CE20 + CE20
BACINT_04201, 17318-18814 (+): transporter, TC 2.A.2.3.4
BACINT_04202, 18830-21562 (+): CAZyme, GH10 + GH43_12 + CBM91
BACINT_04203, 21582-22559 (+): CAZyme, GH43_1
BACINT_04204, 22577-23557 (+): oxidoreductase, NAD-binding domain protein
BACINT_04205, 23579-25609 (+): CAZyme, GH67
BACINT_04207, 25624-25851 (-): hypothetical protein
BACINT_04206, 25850-26908 (+): hypothetical protein
BACINT_04208, 27236-31231 (+): transcription factor, HTH_AraC,HTH_AraC,DBD-SUPERFAMILY + 0036286,DBD-SUPERFAMILY + 0035607
BACINT_04209, 31313-32974 (-): putative transposase, IS4 family
BACINT_04210, 33147-34403 (-): CAZyme, GH8
BACINT_04211, 34442-37627 (-): CAZyme, CE6 + GH95
BACINT_04212, 37692-38576 (-): CAZyme, CE1
BACINT_04213, 38795-40777 (-): CAZyme, GH5_21
BACINT_04214, 41092-41832 (-): hypothetical protein
BACINT_04215, 41910-44150 (-): CAZyme, GH10
BACINT_04216, 44184-45218 (-): hypothetical protein
BACINT_04217, 45252-47057 (-): SusD family protein
BACINT_04218, 47102-49930 (-): TonB-linked outer membrane protein, SusC/RagA family
BACINT_04219, 49960-51822 (-): SusD family protein
BACINT_04220, 51835-54978 (-): transporter, TC 1.B.14.6.1
BACINT_04221, 55797-55955 (+): hypothetical protein
BACINT_04222, 55992-57917 (-): CAZyme, CE20 + CE20
BACINT_04223, 57940-60486 (-): CAZyme, GH115

The entry described above is xylan degradation locus of Bacteroides intestinalis (PUL0345).